Reaction: 3,3',5-triiodo-L-thyronine (MNXM1013) = tiratricol (MNXM731200)
Not balanced or not checked.
Compounds:
- 3,3',5-triiodo-L-thyronine (MNXM1013; chebi:533015), C15H12I3NO4, charge 0, SMILES [NH3+][C@@H](CC1=CC(I)=C(OC2=CC=C(O)C(I)=C2)C(I)=C1)C(=O)[O-]
- tiratricol (MNXM731200; chebi:40021), C14H9I3O4, charge 0, SMILES O=C(O)CC1=CC(I)=C(OC2=CC(I)=C(O)C=C2)C(I)=C1

The same reaction in each source database:
- MetaCyc: 3,5,3'-triiodo-L-thyronine => 3,3',5-triiodothyroacetate
- ModelSEED: T3 = 3,3',5-triiodothyroacetate

Names: RXN-10611.c

Source identifiers: MetaCyc RXN-10611, ModelSEED rxn20970
MetaNetX MNXR116411
